Source: MetaCyc pathway diagram

Processes:
1. H2O + (S)-(+)-allantoin => allantoate + H+
   catalysed by: allantoinase; allantoinase [peroxisome]; AllB (needs or is activated by Zn2+, Co2+) (inhibited by Cu2+, L-dithiothreitol)
2. H2O + allantoate + 2 H+ => ammonium + CO2 + (S)-ureidoglycine
   catalysed by: allantoate amidohydrolase (needs or is activated by Mn2+, phenylhydrazine) (inhibited by EDTA); allantoate amidohydrolase; AllC; allantoate amidohydrolase (needs or is activated by Mn2+) (inhibited by diethylpyrocarbonate, borate, urea)
3. (S)-ureidoglycine + H2O => ammonium + (S)-ureidoglycolate
   catalysed by: At4g17050 [endoplasmic reticulum]; AllE
4. H2O + (S)-ureidoglycolate + 2 H+ => 2 ammonium + glyoxylate + CO2
   catalysed by: ureidoglycolate amidohydrolase (needs or is activated by Mn2+ [peroxisome]) (inhibited by glycolate [peroxisome], glyoxylate [peroxisome]); ureidoglycolate amidohydrolase; At5g43600 [endoplasmic reticulum]

Pathway name: allantoin degradation to glyoxylate II

Identifier: PWY-5692
